MNXR168966: reaction in the MetaNetX namespace

Reaction: holo-[LYS2 peptidyl-carrier protein] (MNXM1090350) + (S)-2-amino-6-oxohexanoate (MNXM1364547) + NADP(+) (MNXM5) = L-2-aminoadipyl-[LYS2 peptidyl-carrier protein] (MNXM1090351) + NADPH (MNXM738702)
Not balanced or not checked.
Compounds:
- holo-[LYS2 peptidyl-carrier protein] (MNXM1090350; rheaG:11710)
- (S)-2-amino-6-oxohexanoate (MNXM1364547; chebi:58321), C6H11NO3, charge 0, SMILES [NH3+][C@@H](CCCC=O)C(=O)[O-]
- NADP(+) (MNXM5; chebi:58349), C21H25N7O17P3, charge -3, SMILES NC(=O)C1=CC=C[N+]([C@@H]2O[C@H](COP(=O)([O-])OP(=O)([O-])OC[C@H]3O[C@@H](N4C=NC5=C4N=CN=C5N)[C@H](OP(=O)([O-])[O-])[C@@H]3O)[C@@H](O)[C@H]2O)=C1
- L-2-aminoadipyl-[LYS2 peptidyl-carrier protein] (MNXM1090351; rheaG:11711)
- NADPH (MNXM738702; chebi:57783), C21H26N7O17P3, charge -4, SMILES NC(=O)C1=CN([C@@H]2O[C@H](COP(=O)([O-])OP(=O)([O-])OC[C@H]3O[C@@H](N4C=NC5=C4N=CN=C5N)[C@H](OP(=O)([O-])[O-])[C@@H]3O)[C@@H](O)[C@H]2O)C=CC1

The same reaction in each source database:
- Rhea 46944: holo-[LYS2 peptidyl-carrier protein] + (S)-2-amino-6-oxohexanoate + NADP(+) = L-2-aminoadipyl-[LYS2 peptidyl-carrier protein] + NADPH + H(+)
